Reaction: L-Phenylalanine + O2 + Tetrahydrobiopterin <-> L-Tyrosine + 4a-Hydroxytetrahydrobiopterin (SABIO-RK)

Dictyostelium discoideum: phenylalanine 4-monooxygenase (EC 1.14.16.1), pah (Q54XS1). Source: The phylogeny of the aromatic amino acid hydroxylases revisited by characterizing phenylalanine hydroxylase from Dictyostelium discoideum (PMID 18835579).
  - O2 + L-Phenylalanine + Tetrahydrobiopterin => L-Tyrosine + 4a-Hydroxytetrahydrobiopterin; rate law Michaelis-Menten; recombinant; pH 7, 25 °C; concentration(Tetrahydrobiopterin) 7.5e-05 M, Km(L-Phenylalanine) 0.00062 ± 6e-05 M, Vmax 1.1e-05 ± 5e-07 mol s^-1 g^-1, concentration(L-Phenylalanine) 0 to 0.005 M
  - Tetrahydrobiopterin + L-Phenylalanine + O2 => L-Tyrosine + 4a-Hydroxytetrahydrobiopterin; rate law Michaelis-Menten; recombinant; pH 7, 25 °C; concentration(Tetrahydrobiopterin) 0 to 0.0002 M, concentration(L-Phenylalanine) 0.001 M, Vmax 2.7e-05 ± 1.667e-06 mol s^-1 g^-1, Km(Tetrahydrobiopterin) 4.9e-05 ± 5e-06 M
Homo sapiens: phenylalanine 4-monooxygenase (EC 1.14.16.1).
  - Tetrahydrobiopterin + L-Phenylalanine + O2 => L-Tyrosine + 4a-Hydroxytetrahydrobiopterin; rate law Hill Cooperativity; recombinant; pH 7, 25 °C; concentration(unknown compound) 0.02 mg/ml, concentration(L-Phenylalanine) 0 to 0.001 M, S_half(L-Phenylalanine) 0.000138 ± 1.4e-05 M, Hill coefficient(L-Phenylalanine) 1.4, concentration(Fe2+) 0.0001 M, concentration(Tetrahydrobiopterin) 7.5e-05 M
  - O2 + Tetrahydrobiopterin + L-Phenylalanine => 4a-Hydroxytetrahydrobiopterin + L-Tyrosine; rate law Michaelis-Menten; recombinant; pH 7, 25 °C; concentration(L-Phenylalanine) 0.001 to 0.0015 M, Vmax 6.433 ± 0.6 s^-1, Km(Tetrahydrobiopterin) 5.3e-05 ± 1.4e-05 M
Homo sapiens: phenylalanine 4-monooxygenase (EC 1.14.16.1), PAH (P00439). Source: The V388M mutation results in a kinetic variant form of phenylalanine hydroxylase (PMID 10767175).
  - L-Phenylalanine + Tetrahydrobiopterin + O2 => 4a-Hydroxytetrahydrobiopterin + L-Tyrosine; cofactor Fe2+; recombinant; pH 7, 25 °C; Km(Tetrahydrobiopterin) 2.2e-05 ± 7e-07 M, concentration(L-Phenylalanine) 0.0001 M, concentration(Fe2+) 0.0001 M, concentration(Tetrahydrobiopterin) 0 to 7.5e-05 M, concentration(unknown compound) 0.02 mg/ml
  - L-Phenylalanine + O2 + Tetrahydrobiopterin => L-Tyrosine + 4a-Hydroxytetrahydrobiopterin; cofactor Fe2+
Homo sapiens: phenylalanine 4-monooxygenase (EC 1.14.16.1), PAH (P00439). Source: The phylogeny of the aromatic amino acid hydroxylases revisited by characterizing phenylalanine hydroxylase from Dictyostelium discoideum (PMID 18835579).
  - Tetrahydrobiopterin + L-Phenylalanine + O2 => L-Tyrosine + 4a-Hydroxytetrahydrobiopterin; rate law Hill Cooperativity; recombinant; pH 7, 25 °C; concentration(L-Phenylalanine) 0 to 0.005 M, S_half(L-Phenylalanine) 0.00015 ± 2e-05 M, Vmax 6.067e-05 ± 6e-06 mol s^-1 g^-1, Hill coefficient(L-Phenylalanine) 2, concentration(Tetrahydrobiopterin) 7.5e-05 M
  - Tetrahydrobiopterin + L-Phenylalanine + O2 => L-Tyrosine + 4a-Hydroxytetrahydrobiopterin; rate law Michaelis-Menten; recombinant; pH 7, 25 °C; concentration(L-Phenylalanine) 0.001 M, Km(Tetrahydrobiopterin) 3e-05 ± 5e-06 M, concentration(Tetrahydrobiopterin) 0 to 0.0002 M, Vmax 2.05e-05 ± 5e-06 mol s^-1 g^-1
  - L-Phenylalanine + Tetrahydrobiopterin + O2 => 4a-Hydroxytetrahydrobiopterin + L-Tyrosine
Homo sapiens: phenylalanine 4-monooxygenase (EC 1.14.16.1), PAH (P00439). Source: Biochemical characterization of recombinant human phenylalanine hydroxylase produced in Escherichia coli (PMID 3546287).
  - Tetrahydrobiopterin + L-Phenylalanine + O2 => 4a-Hydroxytetrahydrobiopterin + L-Tyrosine; activated by 1,4-Dithiothreitol; rate law Michaelis-Menten; recombinant; pH 6.8, 22 °C; concentration(1,4-Dithiothreitol) 0 to 0.003 M, Km(L-Phenylalanine) 5e-05 to 7.5e-05 M, concentration(L-Phenylalanine) 3e-06 to 2.5e-05 M, concentration(Tetrahydrobiopterin) 0.0005 M
  - Tetrahydrobiopterin + L-Phenylalanine + O2 => L-Tyrosine + 4a-Hydroxytetrahydrobiopterin; tissue liver; activated by 1,4-Dithiothreitol; rate law Michaelis-Menten; pH 6.8, 22 °C; concentration(1,4-Dithiothreitol) 0.002 M, concentration(L-Phenylalanine) 1e-05 to 0.0001 M, Km(L-Phenylalanine) 9e-05 M, concentration(Tetrahydrobiopterin) 0.0005 M
  - Tetrahydrobiopterin + O2 + L-Phenylalanine => L-Tyrosine + 4a-Hydroxytetrahydrobiopterin; activated by 1,4-Dithiothreitol; rate law Michaelis-Menten; recombinant; pH 6.8, 22 °C; concentration(Tetrahydrobiopterin) 3.03e-06 to 5e-05 M, Km(Tetrahydrobiopterin) 1.6e-05 M, concentration(1,4-Dithiothreitol) 0.002 M, concentration(L-Phenylalanine) 0.0003 M
  - O2 + Tetrahydrobiopterin + L-Phenylalanine => 4a-Hydroxytetrahydrobiopterin + L-Tyrosine; tissue liver; activated by 1,4-Dithiothreitol; rate law Michaelis-Menten; pH 6.8, 22 °C; concentration(1,4-Dithiothreitol) 0.002 M, Km(Tetrahydrobiopterin) 2.3e-05 M, concentration(Tetrahydrobiopterin) 3.03e-06 to 5e-05 M, concentration(L-Phenylalanine) 0.0003 M
  - Tetrahydrobiopterin + L-Phenylalanine + O2 => L-Tyrosine + 4a-Hydroxytetrahydrobiopterin; activated by 2-Mercaptoethanol; rate law Michaelis-Menten; recombinant; pH 6.8, 22 °C; concentration(L-Phenylalanine) 0.0003 M, concentration(Tetrahydrobiopterin) 3.03e-06 to 5e-05 M, concentration(2-Mercaptoethanol) 0.002 M, Km(Tetrahydrobiopterin) 5e-05 M
  - O2 + L-Phenylalanine + Tetrahydrobiopterin => 4a-Hydroxytetrahydrobiopterin + L-Tyrosine; activated by L-Ascorbate; rate law Michaelis-Menten; recombinant; pH 6.8, 22 °C; concentration(Tetrahydrobiopterin) 3.03e-06 to 5e-05 M, concentration(L-Phenylalanine) 0.0003 M, concentration(L-Ascorbate) 0.002 M, Km(Tetrahydrobiopterin) 2.5e-05 M
  - O2 + Tetrahydrobiopterin + L-Phenylalanine => L-Tyrosine + 4a-Hydroxytetrahydrobiopterin; activated by Thioglycerol; rate law Michaelis-Menten; recombinant; pH 6.8, 22 °C; Km(Tetrahydrobiopterin) 5e-05 M, concentration(L-Phenylalanine) 0.0003 M, concentration(Thioglycerol) 0.002 M, concentration(Tetrahydrobiopterin) 3.03e-06 to 5e-05 M
Homo sapiens: phenylalanine 4-monooxygenase (EC 1.14.16.1), PAH (P00439). Source: Purification of phenylalanine hydroxylase from human adult and foetal livers with a monoclonal antibody (PMID 4074362).
  - L-Phenylalanine + Tetrahydrobiopterin + O2 => 4a-Hydroxytetrahydrobiopterin + L-Tyrosine; tissue liver
  - L-Phenylalanine + O2 + Tetrahydrobiopterin => L-Tyrosine + 4a-Hydroxytetrahydrobiopterin; tissue fetal liver
Homo sapiens: phenylalanine 4-monooxygenase (EC 1.14.16.1), PAH (P00439). Source: Expression of recombinant human phenylalanine hydroxylase as fusion protein in Escherichia coli circumvents proteolytic degradation by host cell proteases. Isolation and characterization of the wild-type enzyme (PMID 7887915).
  - L-Phenylalanine + Tetrahydrobiopterin + O2 => L-Tyrosine + 4a-Hydroxytetrahydrobiopterin; tissue liver; recombinant; pH 7, 25 °C; Km(Tetrahydrobiopterin) 3.1e-05 ± 2e-06 M, concentration(L-Phenylalanine) 0 to 0.005 M, concentration(unknown compound) 50 to 200 mg/ml, concentration(Tetrahydrobiopterin) 0 to 0.0001 M, Km(L-Phenylalanine) 0.000194 ± 8e-06 M
  - O2 + Tetrahydrobiopterin + L-Phenylalanine => L-Tyrosine + 4a-Hydroxytetrahydrobiopterin; tissue liver; recombinant; pH 7, 25 °C; concentration(unknown compound) 0.02 to 0.08 mg/ml, concentration(Tetrahydrobiopterin) 0 to 0.0001 M, Km(L-Phenylalanine) 0.000236 ± 1.1e-05 M, Km(Tetrahydrobiopterin) 2.5e-05 ± 1e-06 M, concentration(L-Phenylalanine) 0 to 0.005 M
  - L-Phenylalanine + O2 + Tetrahydrobiopterin => L-Tyrosine + 4a-Hydroxytetrahydrobiopterin; tissue liver; recombinant; pH 7, 25 °C; Km(L-Phenylalanine) 0.000175 ± 2.2e-05 M, concentration(L-Phenylalanine) 0 to 0.005 M, Km(Tetrahydrobiopterin) 2.9e-05 ± 3e-06 M, concentration(Tetrahydrobiopterin) 0 to 0.0001 M, concentration(unknown compound) 0.02 to 0.8 mg/ml
Rattus norvegicus: phenylalanine 4-monooxygenase (EC 1.14.16.1).
  - L-Phenylalanine + Tetrahydrobiopterin + O2 => L-Tyrosine + 4a-Hydroxytetrahydrobiopterin; rate law Michaelis-Menten; pH 6.8, 25 °C; concentration(L-Phenylalanine) 0.0002 M, concentration(Tetrahydrobiopterin) 0 to 6e-05 M, Km(Tetrahydrobiopterin) 1.2e-05 M, Vmax 1.475e-05 mol s^-1 g^-1
  - Tetrahydrobiopterin + L-Phenylalanine + O2 => L-Tyrosine + 4a-Hydroxytetrahydrobiopterin; rate law Michaelis-Menten; pH 6.8, 25 °C; Hill coefficient(L-Phenylalanine) 1, Km(L-Phenylalanine) 7e-05 M, Vmax 1.475e-05 mol s^-1 g^-1, concentration(L-Phenylalanine) 0 to 0.0002 M, concentration(Tetrahydrobiopterin) 6e-05 M
Rattus norvegicus: phenylalanine 4-monooxygenase (EC 1.14.16.1), Pah (P04176). Source: The activation of rat liver phenylalanine hydroxylase by limited proteolysis, lysolecithin, and tocopherol phosphate. Changes in conformation and catalytic properties (PMID 6501308).
  - L-Phenylalanine + Tetrahydrobiopterin + O2 => 4a-Hydroxytetrahydrobiopterin + L-Tyrosine; tissue liver; rate law Michaelis-Menten; pH 6.8, 25 °C; concentration(Tetrahydrobiopterin) 0 to 6e-05 M, Km(Tetrahydrobiopterin) 2e-06 M, concentration(L-Phenylalanine) 0.0002 M, Vmax 1.333e-06 mol s^-1 g^-1
  - Tetrahydrobiopterin + L-Phenylalanine + O2 => L-Tyrosine + 4a-Hydroxytetrahydrobiopterin; tissue liver; rate law Hill Cooperativity; pH 6.8, 25 °C; Vmax 1.333e-06 mol s^-1 g^-1, concentration(Tetrahydrobiopterin) 6e-05 M, S_half(L-Phenylalanine) 0.0002 M, concentration(L-Phenylalanine) 0 to 0.0002 M, Hill coefficient(L-Phenylalanine) 2
  - Tetrahydrobiopterin + O2 + L-Phenylalanine => 4a-Hydroxytetrahydrobiopterin + L-Tyrosine; tissue liver; activated by alpha-Tocopherol phosphate; rate law Michaelis-Menten; pH 6.8, 25 °C; concentration(Tetrahydrobiopterin) 6e-05 M, concentration(L-Phenylalanine) 0 to 0.0002 M, Vmax 0.0003687 mol s^-1 g^-1, Km(L-Phenylalanine) 7e-05 M
  - O2 + L-Phenylalanine + Tetrahydrobiopterin => L-Tyrosine + 4a-Hydroxytetrahydrobiopterin; tissue liver; rate law Michaelis-Menten; pH 6.8, 25 °C; Vmax 8.65e-05 mol s^-1 g^-1, Km(Tetrahydrobiopterin) 2e-05 M, concentration(Tetrahydrobiopterin) 0 to 6e-05 M, concentration(L-Phenylalanine) 0.001 M
Rattus norvegicus: phenylalanine 4-monooxygenase (EC 1.14.16.1), Pah (P04176). Source: Purification and Characterization of Phenylalanine 4-Monooxygenase from Rat Liver (PMID 7407194).
  - Tetrahydrobiopterin + L-Phenylalanine + O2 => 4a-Hydroxytetrahydrobiopterin + L-Tyrosine; tissue liver; cofactor 2-Amino-4-hydroxy-6,7-dimethyltetrahydropteridine; pH 6.8, 24 °C; Km(L-Phenylalanine) 0.00192 M, concentration(2-Amino-4-hydroxy-6,7-dimethyltetrahydropteridine) 0.0004 M, Vmax 3.783e-05 mol s^-1 g^-1
  - Tetrahydrobiopterin + L-Phenylalanine + O2 => L-Tyrosine + 4a-Hydroxytetrahydrobiopterin; tissue liver; cofactor 2-Amino-4-hydroxy-6-methyltetrahydropteridine; pH 6.8, 24 °C; Km(L-Phenylalanine) 0.00072 M, Vmax 8.767e-05 mol s^-1 g^-1, concentration(2-Amino-4-hydroxy-6-methyltetrahydropteridine) 0.0004 M
  - Tetrahydrobiopterin + O2 + L-Phenylalanine => 4a-Hydroxytetrahydrobiopterin + L-Tyrosine; tissue liver; cofactor 2-Amino-4-hydroxy-6-methyltetrahydropteridine; pH 6.8, 24 °C; Vmax 6.167e-05 mol s^-1 g^-1, Km(L-Phenylalanine) 0.000454 M
  - L-Phenylalanine + Tetrahydrobiopterin + O2 => 4a-Hydroxytetrahydrobiopterin + L-Tyrosine; tissue liver; cofactor 2-Amino-4-hydroxy-6,7-dimethyltetrahydropteridine; pH 6.8, 24 °C; concentration(2-Amino-4-hydroxy-6,7-dimethyltetrahydropteridine) 0.0004 M, Vmax 2.65e-05 mol s^-1 g^-1, Km(L-Phenylalanine) 0.00143 M
  - Tetrahydrobiopterin + L-Phenylalanine + O2 => L-Tyrosine + 4a-Hydroxytetrahydrobiopterin; tissue liver; cofactor 2-Amino-4-hydroxy-6,7-dimethyltetrahydropteridine; pH 6.8, 24 °C; Vmax 3.2e-05 mol s^-1 g^-1, concentration(L-Phenylalanine) 0.005 M, concentration(2-Amino-4-hydroxy-6,7-dimethyltetrahydropteridine) 0.0004 M, Km(2-Amino-4-hydroxy-6,7-dimethyltetrahydropteridine) 4.44e-05 M
  - O2 + L-Phenylalanine + Tetrahydrobiopterin => L-Tyrosine + 4a-Hydroxytetrahydrobiopterin; tissue liver; cofactor 2-Amino-4-hydroxy-6,7-dimethyltetrahydropteridine; pH 6.8, 24 °C; Vmax 1.85e-05 mol s^-1 g^-1, concentration(L-Phenylalanine) 0.005 M, concentration(2-Amino-4-hydroxy-6,7-dimethyltetrahydropteridine) 0.0004 M, Km(2-Amino-4-hydroxy-6,7-dimethyltetrahydropteridine) 3.44e-05 M
  - O2 + L-Phenylalanine + Tetrahydrobiopterin => 4a-Hydroxytetrahydrobiopterin + L-Tyrosine; tissue liver; cofactor 2-Amino-4-hydroxy-6-methyltetrahydropteridine; pH 6.8, 24 °C; concentration(2-Amino-4-hydroxy-6-methyltetrahydropteridine) 0.0004 M, Vmax 9.267e-05 mol s^-1 g^-1, Km(2-Amino-4-hydroxy-6-methyltetrahydropteridine) 3.7e-05 M, concentration(L-Phenylalanine) 0.005 M
  - Tetrahydrobiopterin + L-Phenylalanine + O2 => L-Tyrosine + 4a-Hydroxytetrahydrobiopterin; tissue liver; cofactor 2-Amino-4-hydroxy-6-methyltetrahydropteridine; pH 6.8, 24 °C; concentration(L-Phenylalanine) 0.005 M, concentration(2-Amino-4-hydroxy-6-methyltetrahydropteridine) 0.0004 M, Vmax 6.95e-05 mol s^-1 g^-1, Km(2-Amino-4-hydroxy-6-methyltetrahydropteridine) 4.55e-05 M
Rattus norvegicus: phenylalanine 4-monooxygenase (EC 1.14.16.1), Pah (P04176). Source: Further studies of the role of Ser-16 in the regulation of the activity of phenylalanine hydroxylase (PMID 7761394).
  - Tetrahydrobiopterin + L-Phenylalanine + O2 => L-Tyrosine + 4a-Hydroxytetrahydrobiopterin; tissue liver; rate law Michaelis-Menten; recombinant; pH 6.8, 25 °C; Vmax 6.333e-06 mol s^-1 g^-1, concentration(Tetrahydrobiopterin) 2e-05 M, Km(L-Phenylalanine) 0.0002 M, concentration(L-Phenylalanine) 2e-05 to 0.001 M
  - L-Phenylalanine + O2 + Tetrahydrobiopterin => 4a-Hydroxytetrahydrobiopterin + L-Tyrosine; tissue liver; concentration(L-Phenylalanine) 2e-05 to 0.001 M, Km(L-Phenylalanine) 0.000183 M, concentration(Tetrahydrobiopterin) 2e-05 M, Vmax 1.917e-05 mol s^-1 g^-1
  - O2 + Tetrahydrobiopterin + L-Phenylalanine => L-Tyrosine + 4a-Hydroxytetrahydrobiopterin; tissue liver; Vmax 8.5e-06 mol s^-1 g^-1, concentration(L-Phenylalanine) 2e-05 to 0.001 M, concentration(Tetrahydrobiopterin) 2e-05 M, Km(L-Phenylalanine) 0.000217 M
  - L-Phenylalanine + O2 + Tetrahydrobiopterin => L-Tyrosine + 4a-Hydroxytetrahydrobiopterin; tissue liver; rate law Michaelis-Menten; recombinant; pH 6.8, 25 °C; concentration(L-Phenylalanine) 2e-05 to 0.001 M, Km(L-Phenylalanine) 0.000187 M, Vmax 2.083e-05 mol s^-1 g^-1, concentration(Tetrahydrobiopterin) 2e-05 M
  - O2 + L-Phenylalanine + Tetrahydrobiopterin => 4a-Hydroxytetrahydrobiopterin + L-Tyrosine; tissue liver; concentration(L-Phenylalanine) 2e-05 to 0.001 M, concentration(Tetrahydrobiopterin) 2e-05 M, Vmax 7.5e-06 mol s^-1 g^-1, Km(L-Phenylalanine) 0.000287 M
  - Tetrahydrobiopterin + O2 + L-Phenylalanine => 4a-Hydroxytetrahydrobiopterin + L-Tyrosine; tissue liver; Vmax 1.3e-05 mol s^-1 g^-1, concentration(Tetrahydrobiopterin) 2e-05 M, Km(L-Phenylalanine) 0.000266 M, concentration(L-Phenylalanine) 2e-05 to 0.001 M
  - Tetrahydrobiopterin + L-Phenylalanine + O2 => 4a-Hydroxytetrahydrobiopterin + L-Tyrosine; tissue liver; concentration(L-Phenylalanine) 2e-05 to 0.001 M, concentration(Tetrahydrobiopterin) 2e-05 M, Km(L-Phenylalanine) 0.000288 M, Vmax 5.333e-06 mol s^-1 g^-1
  - Tetrahydrobiopterin + L-Phenylalanine + O2 => L-Tyrosine + 4a-Hydroxytetrahydrobiopterin; tissue liver; Km(L-Phenylalanine) 0.000254 M, concentration(L-Phenylalanine) 2e-05 to 0.001 M, concentration(Tetrahydrobiopterin) 2e-05 M, Vmax 1.033e-05 mol s^-1 g^-1
  - L-Phenylalanine + Tetrahydrobiopterin + O2 => L-Tyrosine + 4a-Hydroxytetrahydrobiopterin; tissue liver; rate law Michaelis-Menten; recombinant; pH 6.8, 25 °C; Km(Tetrahydrobiopterin) 2.5e-06 M, concentration(L-Phenylalanine) 0.001 M, Vmax 6.333e-06 mol s^-1 g^-1, concentration(Tetrahydrobiopterin) 1e-06 to 1e-05 M
  - O2 + Tetrahydrobiopterin + L-Phenylalanine => L-Tyrosine + 4a-Hydroxytetrahydrobiopterin; tissue liver; Vmax 1.917e-05 mol s^-1 g^-1, Km(Tetrahydrobiopterin) 3.4e-06 M, concentration(L-Phenylalanine) 0.001 M, concentration(Tetrahydrobiopterin) 1e-06 to 1e-05 M
  - Tetrahydrobiopterin + L-Phenylalanine + O2 => L-Tyrosine + 4a-Hydroxytetrahydrobiopterin; tissue liver; concentration(Tetrahydrobiopterin) 1e-06 to 1e-05 M, Km(Tetrahydrobiopterin) 4.4e-06 M, Vmax 8.5e-06 mol s^-1 g^-1, concentration(L-Phenylalanine) 0.001 M
  - L-Phenylalanine + Tetrahydrobiopterin + O2 => 4a-Hydroxytetrahydrobiopterin + L-Tyrosine; tissue liver; rate law Michaelis-Menten; recombinant; pH 6.8, 25 °C; Vmax 2.083e-05 mol s^-1 g^-1, concentration(Tetrahydrobiopterin) 1e-06 to 1e-05 M, Km(Tetrahydrobiopterin) 4.6e-06 M, concentration(L-Phenylalanine) 0.001 M
  - L-Phenylalanine + Tetrahydrobiopterin + O2 => L-Tyrosine + 4a-Hydroxytetrahydrobiopterin; tissue liver; concentration(Tetrahydrobiopterin) 1e-06 to 1e-05 M, Km(Tetrahydrobiopterin) 3.6e-06 M, Vmax 7.5e-06 mol s^-1 g^-1, concentration(L-Phenylalanine) 0.001 M
  - O2 + Tetrahydrobiopterin + L-Phenylalanine => 4a-Hydroxytetrahydrobiopterin + L-Tyrosine; tissue liver; concentration(Tetrahydrobiopterin) 1e-06 to 1e-05 M, Km(Tetrahydrobiopterin) 2.8e-06 M, Vmax 1.3e-05 mol s^-1 g^-1, concentration(L-Phenylalanine) 0.001 M
  - L-Phenylalanine + Tetrahydrobiopterin + O2 => L-Tyrosine + 4a-Hydroxytetrahydrobiopterin; tissue liver; concentration(L-Phenylalanine) 0.001 M, Vmax 5.333e-06 mol s^-1 g^-1, concentration(Tetrahydrobiopterin) 1e-06 to 1e-05 M, Km(Tetrahydrobiopterin) 2.5e-06 M
  - O2 + Tetrahydrobiopterin + L-Phenylalanine => L-Tyrosine + 4a-Hydroxytetrahydrobiopterin; tissue liver; concentration(Tetrahydrobiopterin) 1e-06 to 1e-05 M, Km(Tetrahydrobiopterin) 2.7e-06 M, Vmax 1.033e-05 mol s^-1 g^-1, concentration(L-Phenylalanine) 0.001 M